SynGO synapse annotation of App
GO-CAM causal activity model. Organism: Rattus norvegicus.
Rationale: Figure 2: Immunofluorescence micrograph of SGII, Aβ, and DβH in the prefrontal cortex. SGII (red), Aβ (blue), and DβH(green) were labelled separately and marked by arrowheads. Magenta indicates co-localization between Aβ with canonical DCV marker SgII, and are marked by a thick arrow. Figure 3: Immunoperoxidase-DβH and dual immunogold-silver labelling (large and small gold-silver particles, for Aβ and SGII, respectively) were localized in the same tissue section. Gold-silver labelling for Aβ and SGII were readily distinguishable from each other and were localized to the appropriate cellular structures. Aβ (marked by arrowheads) was identified by large-sized gold-silver particles (>50 nm cross-sectional diameter; average 65nm) while SGII was labelled (marked by arrows) using small-sized gold-silver particles (<40 nm cross-sectional diameter; average 31 nm). Note: The paper does not comment on specificity and cross-reactivity of Aβ or SGII antibodies.. Experimental description: The paper does not mention any details on the species used, just mentions that the micrography results were performed on the infralimbic medial prefrontal cortex of naïve rats.
Gene products: App

Annotated activities:
1. activity of App [confocal microscopy, electron microscopy, immunodetection assay: PMID 29577889]
   occurs in: neuronal dense core vesicle [PMID 29577889]